Curated chemical-gene interactions, Comparative Toxicogenomics Database
Organism: Mus musculus

The compound results in increased expression of protein:
- Acly, Agfg2, Akap12, Aqr, Armc10, Atl3, Atp13a1, Atp2a2, Atp6v1b2, Blmh, Cand1, Canx, Cbr1, Cct7, Cdipt, Cers2, Chchd3, Clint1, Clptm1, Crmp1, Cse1l, Cul3, Dhrs1, Dnajb6, Dnajc3, Eef1e1, Eif3a, Eif3f, Ephx1, Eprs1, Erap1, Erp44, Farsa, Farsb, Fsd1l, G6pdx, Galnt2, Gdap1l1, Get3, Gns, Hadha, Hba-a1, Hnrnpu, Iars1, Ipo4, Irf2bp2, Lamc1, Mrgbp, Mtch2, Mxra7, Mybbp1a, Myef2, Nelfcd, Nono, Nop16, Nop56, Npepps, Nsdhl, Nt5dc3, Nup214, Nup62, Os9, Pacsin2, Palm, Pcbp3, Pcyox1l, Pdha1, Pdia5, Pdxk, Picalm, Plec, Pmf1, Polr2b, Ppa2, Ppp1r14b, Ppp2r5a, Ppp4r2, Prdx3, Psmc5, Psmc6, Psmd12, Psmd3, Psmd8, Pwp1, Pygl, Qrsl1, Rab14, Rab5a, Rbm14, Rbm4b, Rer1, Rnh1, Rpl24, Rps8, Sec31a, Sec62, Selenof, Setd3, Sf3b1, Smarca5, Smu1, Snrnp200, Spag9, Sri, Srm, Srsf5, Stom, Strn3, Sucla2, Taf12, Tcerg1, Tm9sf2, Tm9sf4, Tmtc2, Tpp2, Trappc11, Txnl1, Ube2s, Ube3c, Uchl3, Usp14, Utp20, Wbp2, Wdr26, Wdr48, Yars1, Yars2, Ypel5, Yy1, Zfp451, Zfp512 (PMID 28837265)
- Bax, Ddit3, Hsp90b1, Hspa5, P4hb, Ppib (PMID 27748814)
- Il1b, Tlr3, Tlr4 (PMID 33153477)
- Il6, Tnf (PMID 36309149)
- Map1lc3a, Sqstm1 (PMID 31341250)
- Casp12 (PMID 28085149)

The compound results in decreased expression of protein:
- Abhd12, Ak2, Arpp19, Asz1, Golm2, Cct3, Cdc5l, Clpb, Copb2, Coro1c, Csnk2b, Cyb5r3, Dctn2, Dctn5, Ddx21, Ddx41, Dek, Ebna1bp2, Ecpas, Eftud2, Eif4g2, Emc2, Ero1a, Ethe1, Fasn, Gars1, Gpt2, Gpx1, Hmgb2, Hnrnph1, Hspa5, Hsph1, Inpp5f, Ipo7, Lbr, Lgmn, Lnpk, Lrpprc, Lta4h, Marcks, Mcat, Mpc1, Mtdh, Nap1l4, Nefl, Nes, Nfic, Nploc4, Odr4, Pak1ip1, Pcbp2, Pdcd11, Pdcd6ip, Pdxdc1, Pfkl, Pgk1, Pgm3, Ppm1e, Prdx6, Prpf8, Psmd1, Rbm22, Rhox5, Rps21, Rps28, Rtcb, Sae1, Sepsecs, Sf3b3, Slc25a12, Slc25a20, Slk, Smg1, Snd1, Srsf9, Tcof1, Tm9sf3, Tnpo1, Ttc39b, Ubfd1, Ufl1, Vapa, Vcl, Vdac3, Wdr1, Ybx3 (PMID 28837265)
- Atf6, Bcl2, Bcl2l1 (PMID 27748814)
- Mcoln1 (PMID 31341250)

The compound affects the expression of protein:
- Arpc2, Asns, Copa, Dync1h1, Hnrnpd, Hnrnpll, Hspa9, Mia3, Nomo1, Nsun2, Pck2, Prep, Slc38a2, Sptbn1 (PMID 28837265)

The compound results in increased phosphorylation of protein:
- Eif2ak3, Eif2s1, Map3k5, Mapk1, Mapk3, Mapk8 (PMID 27748814)
- Mapt (PMID 24395787)

The compound results in increased cleavage of protein:
- Casp3, Casp9, Parp1 (PMID 27748814)

The compound results in increased expression of mRNA:
- Il1b, Nlrp3 (PMID 33153477)

The compound results in increased activity of protein:
- Casp1 (PMID 33153477)

The compound affects the localization of protein:
- Rela (PMID 33153477)

The compound results in increased expression of protein alternative form:
- Xbp1 (PMID 27748814)

Interactions in context:
- DDIT3 protein affects the reaction [the compound results in decreased expression of BCL2 protein] (PMID 27748814)
- SOD1 protein inhibits the reaction [the compound results in increased expression of CASP12 protein] (PMID 28085149)
- SOD1 protein modified form inhibits the reaction [the compound results in increased expression of CASP12 protein] (PMID 28085149)
- DDIT3 protein affects the reaction [the compound results in increased cleavage of CASP3 protein] (PMID 27748814)
- DDIT3 protein affects the reaction [the compound results in increased cleavage of CASP9 protein] (PMID 27748814)
- DDIT3 protein affects the reaction [the compound results in increased cleavage of PARP1 protein] (PMID 27748814)
- SOD1 protein inhibits the reaction [the compound results in increased expression of HSPA5 protein] (PMID 28085149)
- SOD1 protein modified form inhibits the reaction [the compound results in increased expression of HSPA5 protein] (PMID 28085149)
- ML-SA1 compound inhibits the reaction [the compound results in increased expression of MAP1LC3A protein] (PMID 31341250)
- the compound inhibits the reaction [SOD1 protein mutant form results in decreased expression of SLC8A3 protein] (PMID 29434186)
- SLC8A3 gene mutant form results in decreased susceptibility to the compound (PMID 29434186)
- ML-SA1 compound inhibits the reaction [the compound results in increased expression of SQSTM1 protein] (PMID 31341250)

Effects on cell and tissue processes:
- the compound results in increased anterograde axonal transport, in Cerebral Cortex, Neurons, Cells, Cultured (PMID 28842862)
- [the compound results in increased anterograde axonal transport] which results in increased transport of the compound, in Cerebral Cortex, Neurons, Cells, Cultured (PMID 28842862)
- the compound results in increased apoptotic chromosome condensation, in Cerebral Cortex, Neurons, Cells, Cultured (PMID 28842862)
- the compound results in increased cell death, in Hippocampus, Neurons, Cells, Cultured (PMID 24395787)
- 6-Cyano-7-nitroquinoxaline-2,3-dione inhibits the reaction [the compound results in decreased cellular metabolic process], in Embryo, Mammalian, Olfactory Bulb, Cells, Cultured (PMID 32435914)
- alpha-methyl-4-carboxyphenylglycine analog inhibits the reaction [the compound results in decreased cellular metabolic process], in Embryo, Mammalian, Olfactory Bulb, Neurons, Cells, Cultured (PMID 32435914)
- alpha-methyl-4-carboxyphenylglycine analog inhibits the reaction [the compound results in decreased cellular metabolic process], in Embryo, Mammalian, Olfactory Bulb, Cells, Cultured (PMID 32435914)
- the compound results in decreased cellular metabolic process, in Embryo, Mammalian, Olfactory Bulb, Neurons, Cells, Cultured (PMID 32435914)
- the compound results in decreased cellular metabolic process, in Embryo, Mammalian, Olfactory Bulb, Cells, Cultured (PMID 32435914)
- the compound results in decreased cellular metabolic process, in Neurons, Cell Line, Tumor (PMID 27748814)
- the compound results in decreased cellular metabolic process, in Hippocampus, Cell Line (PMID 27748814)
- Dizocilpine Maleate inhibits the reaction [the compound results in decreased cellular metabolic process], in Embryo, Mammalian, Olfactory Bulb, Neurons, Cells, Cultured (PMID 32435914)
- Dizocilpine Maleate inhibits the reaction [the compound results in decreased cellular metabolic process], in Embryo, Mammalian, Olfactory Bulb, Cells, Cultured (PMID 32435914)
- salubrinal inhibits the reaction [the compound results in decreased cellular metabolic process], in Neurons, Cell Line, Tumor (PMID 27748814)
- salubrinal inhibits the reaction [the compound results in decreased cellular metabolic process], in Hippocampus, Cell Line (PMID 27748814)
- the compound results in increased import across plasma membrane, in Cerebral Cortex, Neurons, Cells, Cultured (PMID 28842862)
- the compound results in increased import across plasma membrane, in Corpus Striatum, Neurons, Cells, Cultured (PMID 28842862)
- the compound results in increased import across plasma membrane, in Brain, Astrocytes, Cells, Cultured (PMID 28842862)
- [the compound results in increased import across plasma membrane] which results in increased import of the compound, in Cerebral Cortex, Neurons, Cells, Cultured (PMID 28842862)
- [the compound results in increased import across plasma membrane] which results in increased import of the compound, in Corpus Striatum, Neurons, Cells, Cultured (PMID 28842862)
- [the compound results in increased import across plasma membrane] which results in increased import of the compound, in Brain, Astrocytes, Cells, Cultured (PMID 28842862)
- the compound inhibits the reaction [SOD1 protein mutant form results in decreased innervation], in Leg, Muscles, Neuromuscular Junction (PMID 29434186)
- SLC8A3 gene mutant form inhibits the reaction [the compound inhibits the reaction [SOD1 protein mutant form results in decreased innervation]], in Leg, Muscles, Neuromuscular Junction (PMID 29434186)
- the compound inhibits the reaction [SOD1 protein mutant form results in decreased maintenance of synapse structure], in Leg, Muscles, Motor Endplate (PMID 29434186)
- SLC8A3 gene mutant form inhibits the reaction [the compound inhibits the reaction [SOD1 protein mutant form results in decreased maintenance of synapse structure]], in Leg, Muscles, Motor Endplate (PMID 29434186)
- the compound affects mitotic G1/S transition checkpoint signaling, in NIH 3T3 Cells (PMID 30573743)
- [benzyloxyaspartate results in increased negative regulation of amine transport] which results in decreased import of the compound, in Cerebral Cortex, Neurons (PMID 28470569)
- [Sulfasalazine results in increased negative regulation of amine transport] which results in decreased import of the compound, in Cerebral Cortex, Astrocytes (PMID 28470569)
- [Sulfasalazine results in increased negative regulation of amine transport] which results in decreased import of the compound, in Cerebral Cortex, Neurons (PMID 28470569)
- 2-(2-amino-3-methoxyphenyl)-4H-1-benzopyran-4-one inhibits the reaction [SOD1 protein inhibits the reaction [the compound results in increased negative regulation of cell population proliferation]], in Motor Neurons, Hybrid Cells (PMID 28085149)
- 2-(2-amino-3-methoxyphenyl)-4H-1-benzopyran-4-one inhibits the reaction [SOD1 protein modified form inhibits the reaction [the compound results in increased negative regulation of cell population proliferation]], in Motor Neurons, Hybrid Cells (PMID 28085149)
- 2-(4-morpholinyl)-8-phenyl-4H-1-benzopyran-4-one inhibits the reaction [SOD1 protein inhibits the reaction [the compound results in increased negative regulation of cell population proliferation]], in Motor Neurons, Hybrid Cells (PMID 28085149)
- 2-(4-morpholinyl)-8-phenyl-4H-1-benzopyran-4-one inhibits the reaction [SOD1 protein modified form inhibits the reaction [the compound results in increased negative regulation of cell population proliferation]], in Motor Neurons, Hybrid Cells (PMID 28085149)
- AKT1 protein mutant form inhibits the reaction [SOD1 protein inhibits the reaction [the compound results in increased negative regulation of cell population proliferation]], in Motor Neurons, Hybrid Cells (PMID 28085149)
- the compound results in increased negative regulation of cell population proliferation, in Motor Neurons, Hybrid Cells (PMID 28085149)
- the compound results in increased negative regulation of cell population proliferation, in Motor Neurons, Cells, Cultured (PMID 28085149)
- MAP2K1 protein promotes the reaction [SOD1 protein inhibits the reaction [the compound results in increased negative regulation of cell population proliferation]], in Motor Neurons, Hybrid Cells (PMID 28085149)
- SOD1 protein inhibits the reaction [the compound results in increased negative regulation of cell population proliferation], in Motor Neurons, Hybrid Cells (PMID 28085149)
- SOD1 protein inhibits the reaction [the compound results in increased negative regulation of cell population proliferation], in Motor Neurons, Cells, Cultured (PMID 28085149)
- SOD1 protein modified form inhibits the reaction [the compound results in increased negative regulation of cell population proliferation], in Motor Neurons, Hybrid Cells (PMID 28085149)
- SOD1 protein modified form inhibits the reaction [the compound results in increased negative regulation of cell population proliferation], in Motor Neurons, Cells, Cultured (PMID 28085149)
- the compound results in increased negative regulation of glycolytic process, in Frontal Lobe, Neurons, Cells, Cultured, Mitochondria (PMID 33153477)
- the compound results in increased negative regulation of mitotic cell cycle, in Hippocampus, Cell Line (PMID 27748814)
- the compound results in increased negative regulation of mitotic cell cycle, in Neurons, Cell Line, Tumor (PMID 27748814)
- DDIT3 protein affects the reaction [the compound results in increased negative regulation of mitotic cell cycle], in Hippocampus, Cell Line (PMID 27748814)
- DDIT3 protein affects the reaction [the compound results in increased negative regulation of mitotic cell cycle], in Neurons, Cell Line, Tumor (PMID 27748814)
- alpha-methyl-4-carboxyphenylglycine analog inhibits the reaction [the compound results in decreased neuron projection extension], in Embryo, Mammalian, Olfactory Bulb, Neurons, Cells, Cultured (PMID 32435914)
- the compound results in decreased neuron projection extension, in Embryo, Mammalian, Olfactory Bulb, Neurons, Cells, Cultured (PMID 32435914)
- Dizocilpine Maleate inhibits the reaction [the compound results in decreased neuron projection extension], in Embryo, Mammalian, Olfactory Bulb, Neurons, Cells, Cultured (PMID 32435914)
- the compound results in decreased neuron projection maintenance, in Cerebral Cortex, Axons, Cells, Cultured (PMID 28842862)
- 2-Amino-5-phosphonovalerate inhibits the reaction [the compound results in increased NMDA selective glutamate receptor signaling pathway], in Cerebral Cortex, Neurons, Astrocytes, Cells, Cultured (PMID 17098435)
- the compound results in increased NMDA selective glutamate receptor signaling pathway, in Cerebral Cortex, Neurons, Astrocytes, Cells, Cultured (PMID 17098435)
- the compound results in decreased phosphoprotein phosphatase activity, in Hippocampus, Neurons, Cells, Cultured (PMID 24395787)
- the compound inhibits the reaction [SOD1 protein mutant form results in increased positive regulation of glial cell proliferation], in Spinal Cord, Astrocytes (PMID 29434186)
- the compound results in increased positive regulation of neuroinflammatory response, in Brain (PMID 36309149)
- 6-hydroxy-2,5,7,8-tetramethylchroman-2-carboxylic acid promotes the reaction [Dizocilpine Maleate inhibits the reaction [the compound results in increased positive regulation of neuron death]], in Cerebral Cortex, Neurons, Astrocytes, Cells, Cultured (PMID 17098435)
- [6-methyl-2-(phenylethynyl)pyridine co-treated with 6-hydroxy-2,5,7,8-tetramethylchroman-2-carboxylic acid] promotes the reaction [Dizocilpine Maleate inhibits the reaction [the compound results in increased positive regulation of neuron death]], in Cerebral Cortex, Neurons, Astrocytes, Cells, Cultured (PMID 17098435)
- 6-methyl-2-(phenylethynyl)pyridine promotes the reaction [Dizocilpine Maleate inhibits the reaction [the compound results in increased positive regulation of neuron death]], in Cerebral Cortex, Neurons, Astrocytes, Cells, Cultured (PMID 17098435)
- the compound inhibits the reaction [SOD1 protein mutant form results in increased positive regulation of neuron death], in Spinal Cord Ventral Horn (PMID 29434186)
- the compound inhibits the reaction [SOD1 protein mutant form results in increased positive regulation of neuron death], in Facial Nucleus (PMID 29434186)
- the compound promotes the reaction [1-Methyl-4-phenylpyridinium results in increased positive regulation of neuron death], in Cerebral Cortex, Neurons, Astrocytes, Cells, Cultured (PMID 17098435)
- the compound promotes the reaction [APP protein results in increased positive regulation of neuron death], in Cerebral Cortex, Neurons, Astrocytes, Cells, Cultured (PMID 17098435)
- the compound promotes the reaction [Buthionine Sulfoximine results in increased positive regulation of neuron death], in Cerebral Cortex, Neurons, Astrocytes, Cells, Cultured (PMID 17098435)
- the compound promotes the reaction [Iron results in increased positive regulation of neuron death], in Cerebral Cortex, Neurons, Astrocytes, Cells, Cultured (PMID 17098435)
- the compound promotes the reaction [N-Methylaspartate results in increased positive regulation of neuron death], in Cerebral Cortex, Neurons, Astrocytes, Cells, Cultured (PMID 17098435)
- the compound results in increased positive regulation of neuron death, in Cerebral Cortex, Neurons, Neuroglia, Cells, Cultured (PMID 32585217)
- the compound results in increased positive regulation of neuron death, in Cerebral Cortex, Neurons, Astrocytes, Cells, Cultured (PMID 17098435)
- the compound results in increased positive regulation of neuron death, in Cerebral Cortex, Neurons, Cells, Cultured (PMID 28842862)
- Dizocilpine Maleate inhibits the reaction [the compound results in increased positive regulation of neuron death], in Cerebral Cortex, Neurons, Astrocytes, Cells, Cultured (PMID 17098435)
- SLC8A3 gene mutant form inhibits the reaction [the compound inhibits the reaction [SOD1 protein mutant form results in increased positive regulation of neuron death]], in Spinal Cord Ventral Horn (PMID 29434186)
- SLC8A3 gene mutant form inhibits the reaction [the compound inhibits the reaction [SOD1 protein mutant form results in increased positive regulation of neuron death]], in Facial Nucleus (PMID 29434186)
- the compound results in increased positive regulation of reactive oxygen species biosynthetic process, in Motor Neurons, Hybrid Cells (PMID 28085149)
- [the compound results in increased positive regulation of reactive oxygen species biosynthetic process] which results in increased abundance of Reactive Oxygen Species, in Frontal Lobe, Neurons, Cells, Cultured, Mitochondria (PMID 33153477)
- the compound affects regulation of mitochondrial membrane potential, in Frontal Lobe, Neurons, Cells, Cultured, Mitochondria, Mitochondrial Membranes (PMID 33153477)
- the compound affects ventricular zone neuroblast division, in Brain (PMID 36309149)

Compound: beta-N-methylamino-L-alanine (MeSH C001824)
